# Aflibercept beta (genetical recombination) (JAN)
KEGG drug D10819

Properties:
Type: Peptide
Sequence: SDTGRPFVEM YSEIPEIIHM TEGRELVIPC RVTSPNITVT LKKFPLDTLI PDGKRIIWDS RKGFIISNAT YKEIGLLTCE ATVNGHLYKT NYLTHRQTNT IIDVVLSPSH GIELSVGEKL VLNCTARTEL NVGIDFNWEY PSSKHQHKKL VNRDLKTQSG SEMKKFLSTL TIDGVTRSDQ GLYTCAASSG LMTKKNSTFV RVHEKDKTHT CPPCPAPELL GGPSVFLFPP KPKDTLMISR TPEVTCVVVD VSHEDPEVKF NWYVDGVEVH NAKTKPREEQ YNSTYRVVSV LTVLHQDWLN GKEYKCKVSN KALPAPIEKT ISKAKGQPRE PQVYTLPPSR DELTKNQVSL TCLVKGFYPS DIAVEWESNG QPENNYKTTP PVLDSDGSFF LYSKLTVDKS RWQQGNVFSC SVMHEALHNH YTQKSLSLSP GK (Disulfide bridge: 30-79, 124-185, 246-306, 352-410, 211-211', 214-214')

Efficacy:
Antineoplastic, Angiogenesis inhibitor, VEGF inhibitor

Targets:
VEGFA
VEGFB
PGF

Classification:
Therapeutic category of drugs in Japan > 4  Agents affecting cellular function > 42  Antineoplastics > 429  Miscellaneous > 4291  Other Antitumors
Target-based classification of drugs > Cytokines and receptors > Cytokines > Growth factors (RTK-binding) > PGF
Target-based classification of drugs > Cytokines and receptors > Cytokines > Growth factors (RTK-binding) > VEGFA
Target-based classification of drugs > Cytokines and receptors > Cytokines > Growth factors (RTK-binding) > VEGFB
New drug approvals in Japan [br08318.html] > Drugs with new active ingredients

Comment:
Therapeutic category: 4291
Product: D10819<JP>

Cross-references:
PubChem: 319902619
